Pathway figure: BmAbl1 Regulates Silk Protein Synthesis via Glutathione Metabolism in Bombyx mori
Paper: BmAbl1 Regulates Silk Protein Synthesis via Glutathione Metabolism in Bombyx mori. Sheng Qin, et al. Insects. 2022 Nov;13(11):967. PMC9696079, F7
Automatic matches of the figure's words to Homo sapiens gene names (unchecked): MAF, MAFA, MAFB, MAFF, MAFG, MAFK, ABL1, CNC2, PRKAR1A, PRRT2, PRKCA, PRKCB, PRKCD, PRKCE, PRKCG, PRKCH, PRKCI, PRKCQ, PRKCZ, PRKD3, SLCO6A1, GSTK1, GSTA1, GSTA2, GSTA3, GSTA4, GSTA5, GSTM1, GSTM2, GSTM3, GSTM4, GSTM5, GSTO1, GSTO2, GSTP1, GSTT1, GSTT2, GSTZ1, GSTT2B

Caption: Potential pathway of GST activated by Abl1 to degrade GSH into Gly. “?” indicates the inferred pathway from the literature.
